Reaction: Hg:NADP+ oxidoreductase
KEGG reaction R02807

Equation
Hg + NADP+ + H+ <=> Mercury(2+) + NADPH

Compounds
  NADPH (C00005, C21H30N7O17P3)
  NADP+ (C00006, C21H29N7O17P3)
  H+ (C00080, H)
  Mercury(2+) (C00703, Hg)
  Hg (C01319, Hg)

Substrate-product pairs
  NADPH / NADP+ (RC00001)

Enzymes
  mercury(II) reductase (EC 1.16.1.1)

Cross-references
  RHEA: 23859
